Corpus callosum agenesis with facial anomalies and cerebellar ataxia
KEGG disease H02396
Category: Congenital malformation

Corpus callosum agenesis with facial anomalies and cerebellar ataxia (CCAFCA) is a novel autosomal recessive microcephaly intellectual disability syndrome with agenesis of corpus callosum and partial hypoplasia of the vermis and cerebellum. This disease is associated with mutations in FRMD4A, that is involved in cell structure, transport and signaling.

Genes
  FRMD4A (FERM domain containing 4A)

Classification
  Human diseases in ICD-11 classification > 20 Developmental anomalies > Multiple developmental anomalies or syndromes > LD20  Syndromes with central nervous system anomalies as a major feature

Cross-references
  ICD-11: LD20.Y
  OMIM: 616819

References
  Fine D et al. A syndrome of congenital microcephaly, intellectual disability and dysmorphism with a homozygous mutation in FRMD4A. Eur J Hum Genet 23:1729-34 (2015) doi:10.1038/ejhg.2014.241
